Causal activity model. Organism: Danio rerio.

1. activity of stat3 [mutant phenotype: PMID 36659403]
   is causally upstream of or within notochord morphogenesis [mutant phenotype: PMID 36659403]

2. activity of stat3 [mutant phenotype: PMID 36659403]
   is causally upstream of or within regulation of bone development [mutant phenotype: PMID 36659403]
Other statements:
- molecular_function
- notochord morphogenesis
- regulation of bone development
- stat3

Gene products: stat3

Model: Regulation of bone development enabled by stat3 Drer